A drug

[Properties]
  Formula: C20H28N. Br
  Exact mass: 361.1405
  Mol weight: 362.35

[Efficacy]
  Overactive bladder agent

The drug described above: Emepronium bromide (INN)
KEGG drug D07224

[Classification]
  Anatomical Therapeutic Chemical (ATC) classification > G GENITO URINARY SYSTEM AND SEX HORMONES > G04 UROLOGICALS > G04B UROLOGICALS > G04BD Drugs for urinary frequency and incontinence > G04BD01 Emepronium

[Comment]
  ATC code: G04BD01

[Cross-references]
  CAS: 3614-30-0
  PubChem: 51091562
  LigandBox: D07224
  NIKKAJI: J220.174G
